2,4,6-trichlorophenol degradation

Organisms with evidence: Cupriavidus pinatubonensis JMP134, Pseudomonas sp. P51, Sphingobium indicum, Sphingobium chlorophenolicum, Pseudomonas knackmussii, Rhodococcus opacus, Paraburkholderia phenoliruptrix, Corynebacterium glutamicum ATCC 13032, Rhizobium sp. MTP-10005, Rhodococcus jostii RHA1, Hydrogenophaga intermedia
Source: MetaCyc
The source copy stores no step order; order and directions below are inferred from shared metabolites.

Identifier: PWY-6178
Pathway class: Chloroaromatic Compound Degradation
Expected taxonomic range: Bacteria

Steps:
1. 2-chloro-6-hydroxy-1,4-benzoquinone + FADH2 => 2-chlorobenzene-1,4,6-triol + FAD + H+ (RXN-20724; spontaneous)
2. 2-chlorobenzene-1,4,6-triol + oxygen => 2-chloromaleylacetate + 2 H+ (EC 1.13.11.-; RXN-10075)
   enzyme: 6-chlorohydroxyquinol-1,2-dioxygenase [Ralstonia eutropha], encoded by tcpC (Reut_A1587)
3. 2-chloromaleylacetate + NAD(P)H + H+ => 5-chloro-3-oxoadipate + NAD(P)+ (EC 1.3.1.32; CHLOROMALERED-RXN)
   enzyme: 2-chloromaleylacetate reductase [Pseudomonas sp. P51], encoded by tcbF (P27101)
   enzyme: 2-chloromaleylacetate reductase [Sphingobium japonicum], encoded by linF (SJA_C2-04820)
   enzyme: 2-chloromaleylacetate reductase [Sphingobium chlorophenolicum], encoded by pcpE (Q8KN40)
   enzyme: 2-chloromaleylacetate reductase [Ralstonia eutropha], encoded by tcpD (Q471H8)
   enzyme: 2-chloromaleylacetate reductase, encoded by clcE
   enzyme: chloromaleylacetate reductase [Pseudomonas knackmussii], encoded by clcE (O30847)
   enzyme: 2-chloromaleylacetate reductase [Rhodococcus opacus], encoded by macA (O84992)
   enzyme: chloromaleylacetate reductase [Ralstonia eutropha], encoded by tfdFI (Reut_D6463)
4. 5-chloro-3-oxoadipate => 2-maleylacetate + chloride + H+ (RXN-18362; spontaneous)
5. 2-maleylacetate + NAD(P)H + H+ => 3-oxoadipate + NAD(P)+ (EC 1.3.1.32; MALEYLACETATE-REDUCTASE-RXN)
   enzyme: maleylacetate reductase, encoded by pnpE (C1I208)
   enzyme: maleylacetate reductase [Burkholderia phenoliruptrix], encoded by tftE (Q45072)
   enzyme: 2-maleylacetate reductase [Ralstonia eutropha], encoded by tcpD (Q471H8)
   enzyme: maleylacetate reductase [Sphingobium japonicum], encoded by linF (SJA_C2-04820)
   enzyme: 2-maleylacetate reductase, encoded by clcE
   enzyme: maleylacetate reductase [Pseudomonas knackmussii], encoded by clcE (O30847)
   enzyme: maleylacetate reductase [Ralstonia eutropha], encoded by tfdFI (Reut_D6463)
   enzyme: maleylacetate reductase [Corynebacterium glutamicum], encoded by Cgl1159 (Q8NR93), Cgl3057 (Q8NL91)
   enzyme: maleylacetate reductase [Rhizobium sp. MTP-10005], encoded by graC (A1IIX4)
   enzyme: maleylacetate reductase [Rhodococcus jostii], encoded by tsdD (Q0SFL7)
   enzyme: maleylacetate reductase [Rhodococcus opacus], encoded by macA (O84992)
   enzyme: 2-maleylacetate reductase [Pseudomonas sp. P51], encoded by tcbF (P27101)
   enzyme: maleylacetate reductase [Sphingobium chlorophenolicum], encoded by pcpE (Q8KN40)
   enzyme: 2-maleylacetate reductase [Hydrogenophaga intermedia], encoded by MAR
6. 2,4,6-trichlorophenol + oxygen + FADH2 => 2,6-dichlorobenzoquinone + chloride + H2O + FAD + H+ (EC 1.14.14.173; RXN-20721)
   enzyme: 2,4,6-trichlorophenol monooxygenase [Ralstonia eutropha], encoded by tcpA (Reut_A1585)
7. 2,6-dichlorobenzoquinone + FADH2 => 2,6-dichlorohydroquinone + FAD + 2 H+ (RXN-20722; spontaneous)

Genes (16): tcpC, tcbF, linF, pcpE, tcpD, clcE, macA, tfdFI, pnpE, tftE, Cgl1159, graC, tsdD, Cgl3057, MAR, tcpA
